Estrogen neuroprotection may involve two complementary pathways
Estrogen Regulates Bcl-w and Bim Expression: Role in Protection against β-Amyloid Peptide-Induced Neuronal Death. Mingzhong Yao, et al. J Neurosci. 2007 Feb 7;27(6):1422-1433. PMC6673600, F10

Estrogen neuroprotection may involve two complementary pathways. Under basal conditions (solid lines), E2 increases expression of antiapoptotic Bcl-w and decreases expression of proapoptotic Bim, events that counteract the mitochondrial pathway of apoptosis. This may represent an estrogen maintenance pathway of neuron survival. Under toxic challenges such as Aβ exposure (dashed lines), E2 can inhibit activation of JNK, functionally mimicking the pharmacological JNK inhibitor SP600125. JNK activation induces the mitochondrial pathway of apoptosis involving decreased expression of Bcl-w and increased expression of Bim, followed by mitochondrial release of cytochrome c and Smac, and eventually neuron death. Because E2 does not alter basal JNK activity, such a protective mechanism may represent an estrogen response pathway that is activated after injury.

Candidate Homo sapiens genes, from OCR of the figure and alias matching: BCL2L11, ASS1, BCL2L2, DIABLO, MAPK8, MAPK10, MAPK9
